This diagram illustrates key metabolic pathways in CCA and their role in immune suppression and tumor progression
Metabolic collusion driving immune evasion in cholangiocarcinoma: unmasking the dual control of the immuno-metabolic microenvironment. Jingnan Xue, et al. Front Immunol. 2025 Nov 28;16(NA). PMC12698618, F3

This diagram illustrates key metabolic pathways in CCA and their role in immune suppression and tumor progression. In the top-left panel, tryptophan catabolism via IDO leads to the production of kynurenine, which is taken up by CD8+ T cells. Binding of kynurenine to the AhR induces T cell exhaustion and dysfunction, resulting in fewer tumor-infiltrating lymphocytes and poorer patient outcomes. The top-right panel highlights IDH oncometabolism, where IDH mutations in CCA cells produce 2HG, which inhibits T cell activation by altering NFAT signaling, polyamine biosynthesis, and T cell proliferation, thus impairing immune responses. In the bottom-left panel, arginine metabolism is altered by TAMs and mesenchymal stem cells, which upregulate ARG1 expression. This leads to local depletion of L-arginine, impairing T cell activation and proliferation, thereby promoting immune evasion. Finally, the bottom-right panel shows glutamine metabolism in CCA cells. Tumor cells upregulate the enzyme glutaminase, converting glutamine to glutamate, which provides energy for rapid growth and proliferation. Together, these metabolic changes facilitate immune escape and tumor progression in CCA. CCA, Cholangiocarcinoma; eCCA, extrahepatic Cholangiocarcinoma; iCCA, Intrahepatic cholangiocarcinoma; IDO, Indoleamine 2,3-dioxygenase; AhR, Hydrocarbon receptor; 2-HG, R-2-hydroxyglutarate; TME, tumor microenvironment; TAMs, Tumor-associated macrophages; MDSCs, Myeloid-derived suppressor cells; ARG1, Arginase-1; GLS1, Glutaminase-1

Text mining of the figure suggests these Homo sapiens genes: AHR, ARG1, AN
